sodium arsenite (part 17 of 66)
Homo sapiens, Comparative Toxicogenomics Database, MeSH C017947

- LY 290042 inhibits the reaction [CXCL8 protein promotes the reaction [[sodium arsenite results in increased abundance of Arsenic] which results in increased expression of SNAI2 mRNA]] (PMID 33396024)
- LY 290042 inhibits the reaction [CXCL8 protein promotes the reaction [[sodium arsenite results in increased abundance of Arsenic] which results in increased expression of TWIST1 mRNA]] (PMID 33396024)
- LY 290042 inhibits the reaction [CXCL8 protein promotes the reaction [[sodium arsenite results in increased abundance of Arsenic] which results in increased expression of VIM mRNA]] (PMID 33396024)
- LY 290042 inhibits the reaction [CXCL8 protein promotes the reaction [[sodium arsenite results in increased abundance of Arsenic] which results in increased expression of VIM protein]] (PMID 33396024)
- LY 290042 inhibits the reaction [ERBB2 protein promotes the reaction [[sodium arsenite results in increased abundance of Arsenic] which results in increased expression of CXCL8 mRNA]] (PMID 33396024)
- LY 290042 inhibits the reaction [ERBB2 protein promotes the reaction [[sodium arsenite results in increased abundance of Arsenic] which results in increased secretion of CXCL8 protein]] (PMID 33396024)
- LY 290042 inhibits the reaction [[sodium arsenite results in increased abundance of Arsenic] which results in increased expression of CXCL8 mRNA] (PMID 33396024)
- LY 290042 inhibits the reaction [[sodium arsenite results in increased abundance of Arsenic] which results in increased secretion of CXCL8 protein] (PMID 33396024)
- NFKBIA protein mutant form inhibits the reaction [sodium arsenite results in increased expression of CXCL8 mRNA] (PMID 10521501)
- NSC 23766 inhibits the reaction [sodium arsenite results in increased expression of CXCL8 mRNA] (PMID 19349368)
- Pertussis Toxin inhibits the reaction [sodium arsenite results in increased expression of CXCL8 mRNA] (PMID 19349368)
- pyrazolanthrone inhibits the reaction [ERBB2 protein promotes the reaction [[sodium arsenite results in increased abundance of Arsenic] which results in increased expression of CXCL8 mRNA]] (PMID 33396024)
- pyrazolanthrone inhibits the reaction [ERBB2 protein promotes the reaction [[sodium arsenite results in increased abundance of Arsenic] which results in increased secretion of CXCL8 protein]] (PMID 33396024)
- pyrazolanthrone inhibits the reaction [[sodium arsenite results in increased abundance of Arsenic] which results in increased expression of CXCL8 mRNA] (PMID 33396024)
- pyrazolanthrone inhibits the reaction [[sodium arsenite results in increased abundance of Arsenic] which results in increased secretion of CXCL8 protein] (PMID 33396024)
- pyrazolanthrone inhibits the reaction [sodium arsenite results in increased secretion of CXCL8 protein] (PMID 27427241)
- RELA protein affects the reaction [sodium arsenite results in increased secretion of CXCL8 protein] (PMID 27427241)
- SB 203580 inhibits the reaction [ERBB2 protein promotes the reaction [[sodium arsenite results in increased abundance of Arsenic] which results in increased expression of CXCL8 mRNA]] (PMID 33396024)
- SB 203580 inhibits the reaction [ERBB2 protein promotes the reaction [[sodium arsenite results in increased abundance of Arsenic] which results in increased secretion of CXCL8 protein]] (PMID 33396024)
- SB 203580 inhibits the reaction [[sodium arsenite results in increased abundance of Arsenic] which results in increased expression of CXCL8 mRNA] (PMID 33396024)
- SB 203580 inhibits the reaction [[sodium arsenite results in increased abundance of Arsenic] which results in increased secretion of CXCL8 protein] (PMID 33396024)
- [sodium arsenite co-treated with Tetradecanoylphorbol Acetate] results in increased secretion of CXCL8 protein (PMID 35001170)
- sodium arsenite inhibits the reaction [TNF protein results in increased expression of CXCL8 protein] (PMID 10799907)
- sodium arsenite promotes the reaction [[[JUN protein binds to CXCL8 promoter] which results in increased expression of CXCL8 mRNA] which results in increased expression of CXCL8 protein] (PMID 24284797, 24284797, 24284797)
- sodium arsenite promotes the reaction [Lipopolysaccharides results in increased expression of CXCL8 mRNA] (PMID 30635848)
- [sodium arsenite results in increased abundance of Arsenic] which results in increased expression of CXCL8 mRNA (PMID 33396024, 36989998, 39922519)
- [sodium arsenite results in increased abundance of Arsenic] which results in increased secretion of CXCL8 protein (PMID 33396024)
- SRSF3 protein modified form affects the reaction [sodium arsenite promotes the reaction [[[JUN protein binds to CXCL8 promoter] which results in increased expression of CXCL8 mRNA] which results in increased expression of CXCL8 protein]] (PMID 24284797, 24284797, 24284797)
- stattic affects the reaction [CXCL8 protein affects the reaction [[sodium arsenite results in increased abundance of Arsenic] which affects the expression of PCNA protein]] (PMID 33396024)
- stattic inhibits the reaction [CXCL8 protein promotes the reaction [[sodium arsenite results in increased abundance of Arsenic] which results in increased expression of SNAI1 mRNA]] (PMID 33396024)
- stattic inhibits the reaction [CXCL8 protein promotes the reaction [[sodium arsenite results in increased abundance of Arsenic] which results in increased expression of SNAI2 mRNA]] (PMID 33396024)
- stattic inhibits the reaction [CXCL8 protein promotes the reaction [[sodium arsenite results in increased abundance of Arsenic] which results in increased expression of TWIST1 mRNA]] (PMID 33396024)
- stattic inhibits the reaction [CXCL8 protein promotes the reaction [[sodium arsenite results in increased abundance of Arsenic] which results in increased expression of VIM mRNA]] (PMID 33396024)
- Thiourea inhibits the reaction [sodium arsenite results in increased secretion of CXCL8 protein] (PMID 27427241)
- trichostatin A promotes the reaction [sodium arsenite results in increased expression of CXCL8 protein] (PMID 26008221)
- U 0126 affects the reaction [CXCL8 protein affects the reaction [[sodium arsenite results in increased abundance of Arsenic] which affects the expression of PCNA protein]] (PMID 33396024)
- U 0126 inhibits the reaction [CXCL8 protein promotes the reaction [[sodium arsenite results in increased abundance of Arsenic] which results in increased expression of SNAI1 mRNA]] (PMID 33396024)
- U 0126 inhibits the reaction [CXCL8 protein promotes the reaction [[sodium arsenite results in increased abundance of Arsenic] which results in increased expression of SNAI1 protein]] (PMID 33396024)
- U 0126 inhibits the reaction [CXCL8 protein promotes the reaction [[sodium arsenite results in increased abundance of Arsenic] which results in increased expression of SNAI2 mRNA]] (PMID 33396024)
- U 0126 inhibits the reaction [CXCL8 protein promotes the reaction [[sodium arsenite results in increased abundance of Arsenic] which results in increased expression of SNAI2 protein]] (PMID 33396024)
- U 0126 inhibits the reaction [CXCL8 protein promotes the reaction [[sodium arsenite results in increased abundance of Arsenic] which results in increased expression of TWIST1 mRNA]] (PMID 33396024)
- U 0126 inhibits the reaction [CXCL8 protein promotes the reaction [[sodium arsenite results in increased abundance of Arsenic] which results in increased expression of TWIST1 protein]] (PMID 33396024)
- U 0126 inhibits the reaction [CXCL8 protein promotes the reaction [[sodium arsenite results in increased abundance of Arsenic] which results in increased expression of VIM mRNA]] (PMID 33396024)
- U 0126 inhibits the reaction [CXCL8 protein promotes the reaction [[sodium arsenite results in increased abundance of Arsenic] which results in increased expression of VIM protein]] (PMID 33396024)
- U 0126 inhibits the reaction [ERBB2 protein promotes the reaction [[sodium arsenite results in increased abundance of Arsenic] which results in increased expression of CXCL8 mRNA]] (PMID 33396024)
- U 0126 inhibits the reaction [ERBB2 protein promotes the reaction [[sodium arsenite results in increased abundance of Arsenic] which results in increased secretion of CXCL8 protein]] (PMID 33396024)
- U 0126 inhibits the reaction [[sodium arsenite results in increased abundance of Arsenic] which results in increased expression of CXCL8 mRNA] (PMID 33396024)
- U 0126 inhibits the reaction [[sodium arsenite results in increased abundance of Arsenic] which results in increased secretion of CXCL8 protein] (PMID 33396024)
- U 0126 inhibits the reaction [sodium arsenite results in increased expression of CXCL8 mRNA] (PMID 22354777)
- Valsartan inhibits the reaction [sodium arsenite results in increased secretion of CXCL8 protein] (PMID 28973481)
- XBP1 affects the reaction [sodium arsenite results in increased secretion of CXCL8 protein] (PMID 28973481)
- Pertussis Toxin inhibits the reaction [sodium arsenite results in decreased expression of CXCL9 mRNA] (PMID 19349368)
- [sodium arsenite co-treated with Cadmium Chloride co-treated with chromic oxide co-treated with chromous chloride co-treated with lead acetate] results in decreased expression of CXCR4 mRNA (PMID 12634122)
- [[sodium arsenite results in increased abundance of Arsenic] co-treated with [manganese chloride results in increased abundance of Manganese]] results in decreased expression of CXXC1 mRNA (PMID 39836092)
- [sodium arsenite results in increased abundance of Arsenic] which results in decreased expression of CXXC1 mRNA (PMID 39836092)
- [[sodium arsenite results in increased abundance of Arsenic] co-treated with [manganese chloride results in increased abundance of Manganese]] results in decreased expression of CXXC5 mRNA (PMID 39836092)
- [sodium arsenite results in increased abundance of Arsenic] which results in decreased expression of CXXC5 mRNA (PMID 39836092)
- [sodium arsenite results in increased abundance of Arsenic] which results in decreased expression of CYB561A3 mRNA (PMID 39836092)
- [sodium arsenite co-treated with Tretinoin] results in increased expression of CYB5B protein (PMID 39571964)
- [sodium arsenite results in increased abundance of Arsenic] which results in increased expression of CYB5D1 mRNA (PMID 39836092)
- [[sodium arsenite results in increased abundance of Arsenic] co-treated with [manganese chloride results in increased abundance of Manganese]] results in decreased expression of CYB5D2 mRNA (PMID 39836092)
- [sodium arsenite results in increased abundance of Arsenic] which results in decreased expression of CYB5D2 mRNA (PMID 39836092)
- [[sodium arsenite results in increased abundance of Arsenic] co-treated with [manganese chloride results in increased abundance of Manganese]] results in increased expression of CYB5R1 mRNA (PMID 39836092)
- [sodium arsenite results in increased abundance of Arsenic] which results in increased expression of CYB5R1 mRNA (PMID 39836092)
- [sodium arsenite co-treated with manidipine] results in decreased expression of CYBA mRNA (PMID 15085064)
- [sodium arsenite co-treated with manidipine] results in decreased expression of CYBA protein (PMID 15085064)
- SFPQ protein affects the reaction [sodium arsenite results in increased expression of CYBB mRNA] (PMID 32066060)
- 2-(2-amino-3-methoxyphenyl)-4H-1-benzopyran-4-one inhibits the reaction [sodium arsenite results in increased expression of CYCS mRNA] (PMID 35142421)
- 2-(2-amino-3-methoxyphenyl)-4H-1-benzopyran-4-one inhibits the reaction [sodium arsenite results in increased expression of CYCS protein] (PMID 35142421)
- Acetylcysteine inhibits the reaction [sodium arsenite affects the localization of CYCS protein] (PMID 19536524)
- HTS 466284 inhibits the reaction [sodium arsenite results in increased expression of CYCS mRNA] (PMID 35142421)
- HTS 466284 inhibits the reaction [sodium arsenite results in increased expression of CYCS protein] (PMID 35142421)
- [[sodium arsenite results in increased abundance of Arsenic] co-treated with [manganese chloride results in increased abundance of Manganese]] results in increased expression of CYCS mRNA (PMID 39836092)
- [sodium arsenite results in increased abundance of Arsenic] which results in increased expression of CYCS mRNA (PMID 39836092)
- TGFB1 protein promotes the reaction [sodium arsenite results in increased expression of CYCS mRNA] (PMID 35142421)
- TGFB1 protein promotes the reaction [sodium arsenite results in increased expression of CYCS protein] (PMID 35142421)
- MIR2909 mRNA affects the reaction [sodium arsenite results in increased expression of CYLD protein alternative form] (PMID 23562784)
- [[sodium arsenite results in increased abundance of Arsenic] co-treated with [manganese chloride results in increased abundance of Manganese]] results in increased expression of CYLD mRNA (PMID 39836092)
- [sodium arsenite results in increased abundance of Arsenic] which results in increased expression of CYLD mRNA (PMID 39836092)
- CGP 77675 inhibits the reaction [sodium arsenite results in increased activity of CYP19A1 protein] (PMID 32197950)
- CGP 77675 inhibits the reaction [[sodium arsenite results in increased activity of CYP19A1 protein] which results in increased abundance of Estradiol] (PMID 32197950)
- [Estradiol co-treated with [sodium arsenite results in increased abundance of Arsenic]] results in decreased expression of CYP19A1 mRNA (PMID 35747940)
- Letrozole inhibits the reaction [sodium arsenite results in increased activity of CYP19A1 protein] (PMID 32197950)
- Letrozole inhibits the reaction [[sodium arsenite results in increased activity of CYP19A1 protein] which results in increased abundance of Estradiol] (PMID 32197950)
- Letrozole inhibits the reaction [sodium arsenite results in increased expression of CYP19A1 mRNA] (PMID 24068038)
- sodium arsenite results in increased expression of and results in increased activity of CYP19A1 protein (PMID 32197950)
- [sodium arsenite results in increased expression of and results in increased activity of CYP19A1 protein] which results in increased abundance of Estradiol (PMID 32197950)
- [sodium arsenite results in increased phosphorylation of SRC protein] which results in increased activity of CYP19A1 protein (PMID 32197950)
- [[sodium arsenite results in increased phosphorylation of SRC protein] which results in increased activity of CYP19A1 protein] which results in increased abundance of Estradiol (PMID 32197950)
- Acetylcysteine inhibits the reaction [sodium arsenite inhibits the reaction [6-formylindolo(3,2-b)carbazole results in increased expression of CYP1A1 mRNA]] (PMID 26535918)
- Acetylcysteine inhibits the reaction [sodium arsenite results in increased expression of CYP1A1 mRNA] (PMID 19033395)
- [Benzo(a)pyrene co-treated with [sodium arsenite results in increased abundance of Arsenic]] results in increased expression of CYP1A1 protein (PMID 32062438)
- Buthionine Sulfoximine promotes the reaction [sodium arsenite inhibits the reaction [6-formylindolo(3,2-b)carbazole results in increased expression of CYP1A1 mRNA]] (PMID 26535918)
- Buthionine Sulfoximine promotes the reaction [sodium arsenite results in increased expression of CYP1A1 mRNA] (PMID 19033395)
- diphenyleneiodonium inhibits the reaction [sodium arsenite promotes the reaction [6-formylindolo(3,2-b)carbazole results in increased expression of CYP1A1 mRNA]] (PMID 26535918)
- [Estradiol co-treated with [sodium arsenite results in increased abundance of Arsenic]] results in increased expression of CYP1A1 mRNA (PMID 35747940)
- Hemin inhibits the reaction [sodium arsenite inhibits the reaction [Tetrachlorodibenzodioxin results in increased activity of CYP1A1 protein]] (PMID 20188822)
- HMOX1 protein affects the reaction [sodium arsenite inhibits the reaction [benzo(k)fluoranthene results in increased activity of CYP1A1 protein]] (PMID 19526463)
- HMOX1 protein affects the reaction [sodium arsenite inhibits the reaction [benzo(k)fluoranthene results in increased expression of CYP1A1 protein]] (PMID 19526463)
- NFE2L2 promotes the reaction [sodium arsenite promotes the reaction [6-formylindolo(3,2-b)carbazole results in increased expression of CYP1A1 mRNA]] (PMID 26535918)
- NFE2L2 promotes the reaction [sodium arsenite results in increased expression of CYP1A1 mRNA] (PMID 26535918)
- NOX4 promotes the reaction [sodium arsenite inhibits the reaction [6-formylindolo(3,2-b)carbazole results in increased expression of CYP1A1 mRNA]] (PMID 26535918)
- sodium arsenite inhibits the reaction [1,2,5,6-dibenzanthracene results in increased activity of CYP1A1 protein] (PMID 11408366)
- sodium arsenite inhibits the reaction [6-formylindolo(3,2-b)carbazole results in increased expression of CYP1A1 mRNA] (PMID 26535918)
- sodium arsenite inhibits the reaction [6-formylindolo(3,2-b)carbazole results in increased expression of CYP1A1 protein] (PMID 26535918)
- sodium arsenite inhibits the reaction [benz(a)anthracene results in increased activity of CYP1A1 protein] (PMID 11408366)
- sodium arsenite inhibits the reaction [Benzo(a)pyrene results in increased activity of CYP1A1 protein] (PMID 11408366)
- sodium arsenite inhibits the reaction [Benzo(a)pyrene results in increased expression of CYP1A1 protein] (PMID 11854143)
- sodium arsenite inhibits the reaction [benzo(b)fluoranthene results in increased activity of CYP1A1 protein] (PMID 11408366)
- sodium arsenite inhibits the reaction [benzo(k)fluoranthene results in increased activity of CYP1A1 protein] (PMID 11408366, 19526463)
- sodium arsenite inhibits the reaction [benzo(k)fluoranthene results in increased expression of CYP1A1 mRNA] (PMID 15576448)
- sodium arsenite inhibits the reaction [benzo(k)fluoranthene results in increased expression of CYP1A1 protein] (PMID 11162773, 11408366, 19526463)
- sodium arsenite inhibits the reaction [Tetrachlorodibenzodioxin results in increased activity of CYP1A1 protein] (PMID 20188822)
- sodium arsenite inhibits the reaction [Tetrachlorodibenzodioxin results in increased expression of and results in increased activity of CYP1A1 protein] (PMID 15630080, 28189647)
- sodium arsenite inhibits the reaction [Tetrachlorodibenzodioxin results in increased expression of CYP1A1 mRNA] (PMID 15630080, 16713074, 20188822)
- sodium arsenite inhibits the reaction [Tetrachlorodibenzodioxin results in increased expression of CYP1A1 protein] (PMID 20188822)
- sodium arsenite promotes the reaction [6-formylindolo(3,2-b)carbazole results in increased expression of CYP1A1 mRNA] (PMID 26535918)
- sodium arsenite results in decreased expression of and results in decreased activity of CYP1A1 protein (PMID 28189647)
- [sodium arsenite results in increased abundance of 6-formylindolo(3,2-b)carbazole] which results in increased expression of CYP1A1 mRNA (PMID 26535918)
- [sodium arsenite results in increased abundance of 6-formylindolo(3,2-b)carbazole] which results in increased expression of CYP1A1 protein (PMID 26535918)
- sodium arsenite results in increased expression of and results in decreased activity of CYP1A1 protein (PMID 26535918)
- tin mesoporphyrin inhibits the reaction [sodium arsenite inhibits the reaction [Tetrachlorodibenzodioxin results in increased expression of CYP1A1 mRNA]] (PMID 20188822)
- [Estradiol co-treated with [sodium arsenite results in increased abundance of Arsenic]] results in increased expression of CYP1A2 mRNA (PMID 35747940)
- sodium arsenite inhibits the reaction [benzo(k)fluoranthene results in increased expression of CYP1A2 mRNA] (PMID 11162773)
- sodium arsenite inhibits the reaction [benzo(k)fluoranthene results in increased expression of CYP1A2 protein] (PMID 11162773)
- sodium arsenite inhibits the reaction [Tetrachlorodibenzodioxin results in increased activity of CYP1A2 protein] (PMID 20188822)
- tin mesoporphyrin inhibits the reaction [sodium arsenite inhibits the reaction [Tetrachlorodibenzodioxin results in increased activity of CYP1A2 protein]] (PMID 20188822)
- [Estradiol co-treated with [sodium arsenite results in increased abundance of Arsenic]] results in increased expression of CYP1B1 mRNA (PMID 35747940)
- [sodium arsenite results in increased abundance of Arsenic] which results in increased expression of CYP1B1 mRNA (PMID 35747940)
- [sodium arsenite results in increased abundance of arsenite] which results in decreased expression of CYP1B1 mRNA (PMID 32076005)
- [[Polystyrenes results in increased abundance of Microplastics] which co-treated with sodium arsenite] results in increased expression of CYP24A1 mRNA (PMID 38100851)
- [[Polystyrenes results in increased abundance of Microplastics] which co-treated with sodium arsenite] results in increased expression of CYP26B1 mRNA (PMID 38100851)
- CYP2E1 protein results in decreased susceptibility to sodium arsenite (PMID 19154403)
- [[sodium arsenite results in increased abundance of Arsenic] co-treated with [manganese chloride results in increased abundance of Manganese]] results in decreased expression of CYP2S1 mRNA (PMID 39836092)
- [Estradiol co-treated with [sodium arsenite results in increased abundance of Arsenic]] results in increased expression of CYP3A4 mRNA (PMID 35747940)
- sodium arsenite inhibits the reaction [Phenobarbital results in increased expression of and results in increased activity of CYP3A4 protein] (PMID 15833926)
- sodium arsenite inhibits the reaction [Phenobarbital results in increased expression of CYP3A4 mRNA] (PMID 15833926)
- sodium arsenite inhibits the reaction [Rifampin results in increased expression of and results in increased activity of CYP3A4 protein] (PMID 15833926)
- sodium arsenite inhibits the reaction [Rifampin results in increased expression of CYP3A4 mRNA] (PMID 15833926, 22310326)
- sodium arsenite results in decreased expression of and results in decreased activity of CYP3A4 protein (PMID 15833926)
- [sodium arsenite results in increased abundance of Arsenic] which results in increased expression of CYP3A4 mRNA (PMID 35747940)
- sodium arsenite results in decreased expression of and affects the splicing of CYP4F22 mRNA (PMID 25879800)
- [sodium arsenite results in increased abundance of Arsenic] which results in decreased expression of CYP4V2 mRNA (PMID 39836092)
- [sodium arsenite results in increased abundance of Arsenic] which results in decreased expression of CYREN mRNA (PMID 39836092)
- [sodium arsenite results in increased abundance of Arsenic] which results in increased expression of CYS1 mRNA (PMID 39836092)
- [[sodium arsenite results in increased abundance of Arsenic] co-treated with [manganese chloride results in increased abundance of Manganese]] results in decreased expression of CYTH1 mRNA (PMID 39836092)
- [sodium arsenite results in increased abundance of Arsenic] which results in decreased expression of CYTH1 mRNA (PMID 39836092)
- [[sodium arsenite results in increased abundance of Arsenic] co-treated with [manganese chloride results in increased abundance of Manganese]] results in decreased expression of CYTH2 mRNA (PMID 39836092)
- [sodium arsenite results in increased abundance of Arsenic] which results in decreased expression of CYTH2 mRNA (PMID 39836092)
- [[sodium arsenite results in increased abundance of Arsenic] co-treated with [manganese chloride results in increased abundance of Manganese]] results in decreased expression of CYTH3 mRNA (PMID 39836092)
- [sodium arsenite results in increased abundance of Arsenic] which results in decreased expression of CYTH3 mRNA (PMID 39836092)
- [[sodium arsenite results in increased abundance of Arsenic] co-treated with [manganese chloride results in increased abundance of Manganese]] results in decreased expression of CZIB mRNA (PMID 39836092)
- [[sodium arsenite results in increased abundance of Arsenic] co-treated with [manganese chloride results in increased abundance of Manganese]] results in decreased expression of DAAM1 mRNA (PMID 39836092)
- [sodium arsenite results in increased abundance of Arsenic] which results in decreased expression of DAAM1 mRNA (PMID 39836092)
- DAB2 protein affects the reaction [sodium arsenite affects the localization of FLT1 protein] (PMID 29044176)
- DAB2 protein affects the reaction [sodium arsenite affects the localization of KDR protein] (PMID 29044176)
- [sodium arsenite co-treated with Cadmium Chloride co-treated with chromic oxide co-treated with chromous chloride co-treated with lead acetate] results in decreased expression of DAB2 mRNA (PMID 12634122)
- [[sodium arsenite results in increased abundance of Arsenic] co-treated with [manganese chloride results in increased abundance of Manganese]] results in decreased expression of DACT1 mRNA (PMID 39836092)
- [sodium arsenite results in increased abundance of Arsenic] which results in decreased expression of DACT1 mRNA (PMID 39836092)
- [sodium arsenite results in increased abundance of Arsenic] which results in decreased expression of DAG1 mRNA (PMID 39836092)
- [sodium arsenite results in increased abundance of Arsenic] which results in increased expression of DAP3 mRNA (PMID 39836092)
- Decitabine inhibits the reaction [sodium arsenite results in decreased expression of DAPK1 protein] (PMID 19577553)
- LCN2 mutant form inhibits the reaction [sodium arsenite results in increased expression of DAPK1 mRNA] (PMID 24570342)
- U 0126 inhibits the reaction [sodium arsenite results in decreased expression of DAPK1 protein] (PMID 19577553)
- [sodium arsenite results in increased abundance of Arsenic] which results in increased expression of DAZAP2 mRNA (PMID 39836092)
- [sodium arsenite co-treated with Tretinoin] results in decreased expression of DBH protein (PMID 39571964)
- [sodium arsenite results in increased abundance of Arsenic] which results in decreased expression of DBI mRNA (PMID 39836092)
- [sodium arsenite results in increased abundance of Arsenic] which results in decreased expression of DBNDD1 mRNA (PMID 39836092)
- [sodium arsenite results in increased abundance of Arsenic] which results in increased expression of DBNDD2 mRNA (PMID 39836092)
- [sodium arsenite results in increased abundance of Arsenic] which results in increased expression of DBR1 mRNA (PMID 39836092)
- [[sodium arsenite results in increased abundance of Arsenic] co-treated with [manganese chloride results in increased abundance of Manganese]] results in increased expression of DCAF13 mRNA (PMID 39836092)
- [sodium arsenite results in increased abundance of Arsenic] which results in increased expression of DCAF13 mRNA (PMID 39836092)
- [[sodium arsenite results in increased abundance of Arsenic] co-treated with [manganese chloride results in increased abundance of Manganese]] results in increased expression of DCAF4 mRNA (PMID 39836092)
- [sodium arsenite results in increased abundance of Arsenic] which results in increased expression of DCAF4 mRNA (PMID 39836092)
- [sodium arsenite results in increased abundance of Arsenic] which results in decreased expression of DCAKD mRNA (PMID 39836092)
- [sodium arsenite co-treated with Tretinoin] results in increased expression of DCD protein (PMID 39571964)
- [[sodium arsenite results in increased abundance of Arsenic] co-treated with [manganese chloride results in increased abundance of Manganese]] results in decreased expression of DCLK2 mRNA (PMID 39836092)
- [sodium arsenite results in increased abundance of Arsenic] which results in decreased expression of DCLK2 mRNA (PMID 39836092)
- [[sodium arsenite results in increased abundance of Arsenic] co-treated with [manganese chloride results in increased abundance of Manganese]] results in decreased expression of DCLRE1B mRNA (PMID 39836092)
- [sodium arsenite results in increased abundance of Arsenic] which results in decreased expression of DCLRE1B mRNA (PMID 39836092)
- [sodium arsenite results in increased abundance of Arsenic] which results in increased expression of DCP1A mRNA (PMID 39836092)
- [sodium arsenite results in increased abundance of Arsenic] which results in decreased expression of DCP1B mRNA (PMID 39836092)
- [sodium arsenite results in increased abundance of Arsenic] which results in increased expression of DCPH1 mRNA (PMID 39836092)
- [sodium arsenite co-treated with Tretinoin] results in decreased expression of DCTN4 protein (PMID 39571964)
- [[sodium arsenite results in increased abundance of Arsenic] co-treated with [manganese chloride results in increased abundance of Manganese]] results in increased expression of DCTPP1 mRNA (PMID 39836092)
- [sodium arsenite results in increased abundance of Arsenic] which results in increased expression of DCTPP1 mRNA (PMID 39836092)
- [[sodium arsenite results in increased abundance of Arsenic] co-treated with [manganese chloride results in increased abundance of Manganese]] results in increased expression of DCUN1D3 mRNA (PMID 39836092)
- [sodium arsenite results in increased abundance of Arsenic] which results in increased expression of DCUN1D3 mRNA (PMID 39836092)
- [sodium arsenite co-treated with Tretinoin] results in decreased expression of DCUN1D5 protein (PMID 39571964)
- [[sodium arsenite results in increased abundance of Arsenic] co-treated with [manganese chloride results in increased abundance of Manganese]] results in increased expression of DCUN1D5 mRNA (PMID 39836092)
- [sodium arsenite results in increased abundance of Arsenic] which results in increased expression of DCUN1D5 mRNA (PMID 39836092)
- [lead acetate co-treated with sodium arsenite] results in decreased expression of DCX protein (PMID 38072110)
- [[sodium arsenite results in increased abundance of Arsenic] co-treated with [manganese chloride results in increased abundance of Manganese]] results in decreased expression of DCXR mRNA (PMID 39836092)
- [[sodium arsenite results in increased abundance of Arsenic] co-treated with [manganese chloride results in increased abundance of Manganese]] results in increased expression of DDA1 mRNA (PMID 39836092)
